BCS1L (Homo sapiens): relations recorded in Comparative Toxicogenomics Database
Pathway Commons computed the links between genes from records about chemicals. Many just mean that two genes share a chemical or a treatment in the cited papers.

BCS1L has its state changed by AQP7 [PMID 11972053, 32406909]; AQP9 [PMID 11972053, 19341753, 32406909]; AS3MT [PMID 28537708, 32406909]; CTSL [PMID 23968587, 32406909]; GSTO1 [PMID 16930657, 32406909]; PNP [PMID 12928150, 19248796, 32406909]; SLCO1B1 [PMID 16479312, 32406909].
BCS1L is affected by CGP 52608 [PMID 28238834]; N-methyl-4-phenylpyridinium; aflatoxin B1 [PMID 27153756]; all-trans-retinoic acid [PMID 23724009, 33167477]; arsenite(3-) [PMID 32406909]; astragaloside IV [PMID 22278385]; atrazine [PMID 22378314]; copper(II) sulfate [PMID 19549813]; coumestrol [PMID 19167446]; silicon dioxide [PMID 25895662]; sunitinib [PMID 31533062]; temozolomide [PMID 31758290]; tunicamycin [PMID 22378314].
BCS1L is in a complex with G3BP1; RORA.